MNXR129418: carbamate kinase

Reaction: GDP (MNXM1103285) + carbamoyl phosphate (MNXM138) = GTP (MNXM1103553) + carbamate (MNXM742)
Mass and charge balanced.
Compounds:
- GDP (MNXM1103285; chebi:58189), C10H12N5O11P2, charge -3, SMILES NC1=NC2=C(N=CN2[C@@H]2O[C@H](COP(=O)([O-])OP(=O)([O-])[O-])[C@@H](O)[C@H]2O)C(=O)N1
- carbamoyl phosphate (MNXM138; chebi:58228), CH2NO5P, charge -2, SMILES [H]N([H])C(=O)OP(=O)([O-])[O-]
- GTP (MNXM1103553; chebi:37565), C10H12N5O14P3, charge -4, SMILES NC1=NC2=C(N=CN2[C@@H]2O[C@H](COP(=O)([O-])OP(=O)([O-])OP(=O)([O-])[O-])[C@@H](O)[C@H]2O)C(=O)N1
- carbamate (MNXM742; chebi:13941), CH2NO2, charge -1, SMILES [H]N([H])C(=O)[O-]
EC numbers: 2.7.2.2 (carbamate kinase)

The same reaction in each source database:
- SABIO-RK 10075: GDP + Carbamoyl phosphate = GTP + Carbamate
